Complex: Beta-catenin destruction core complex, Apc2-Axin2-Gsk3a variant
Organism: Mus musculus
Complex Portal accession: CPX-458

Phosphorylates cytoplasmic beta-catenin (Ctnnb1, Q02248) in the absence of WNT-signalling, thus positively controlling its continuous proteasome-mediated degradation. Csnk1a1 phosphorylates Ctnnb1 on Ser-45 and primes successive phosphorylation of Thr-41, Ser-37, and Ser-33 by GSK3. Phosphorylation of Ctnnb1 promotes its subsequent ubiquitination which targets the protein for degradation by the proteasome. Without Wnt, Axin is also phosphorylated by GSK3, and thereby kept in an active, open conformation for beta-catenin binding and degradation. Upon Wnt stimulation, the ternary Wnt-Fz-Lrp6 complex is formed and recruits the scaffold protein Dvl and the beta-catenin destruction complex. As a result, GSK3 is inhibited, Ctnnb1 is not ubiquitinated and accumulates in the nucleus, where it acts as a coactivator for transcription factors of the Tcf/Lef family, leading to activation of Wnt responsive genes. Gsk3a is normally excluded from the nucleus and appears to only accumulate there, and regulate Ctnnb1 levels, following activation of calpain in response to calcium levels.

Properties: Axin serves as scaffold of this complex and binds directly to all complex components.

Gene Ontology: beta-catenin destruction complex (GO:0030877); protein serine/threonine kinase activity (GO:0004674); beta-catenin binding (GO:0008013); proteasome-mediated ubiquitin-dependent protein catabolic process (GO:0043161)

Components:
1. Axin2 (Axin-2, UniProt O88566), 1 copy
2. Gsk3a (Glycogen synthase kinase-3 alpha, UniProt Q2NL51), 1 copy
3. Csnk1a1 (Casein kinase I isoform alpha, UniProt Q8BK63)
4. Apc2 (Adenomatous polyposis coli protein 2, UniProt Q9Z1K7)

EC: 2.7.11.26, 2.7.11.1
Rhea reactions: RHEA:17989, RHEA:46608
Evidence: biological system reconstruction evidence based on inference from background scientific knowledge used in manual assertion (ECO:0005547)
References: PMID 25200911, PMID 23169527